MNXR152097: UDPglucose:coniferyl-alcohol 4'-beta-D-glucosyltransferase

Reaction: UDP + H(+) + 4-O-(beta-D-glucosyl)-(E)-coniferol = UDP-alpha-D-glucose + (E)-coniferol
Mass and charge balanced.
EC numbers: 2.4.1.111 (coniferyl-alcohol glucosyltransferase)

The same reaction in each source database:
- KEGG R02594 (UDPglucose:coniferyl-alcohol 4'-beta-D-glucosyltransferase): UDP-glucose + Coniferyl alcohol <=> UDP + Coniferin
- MetaCyc 2.4.1.111-RXN: UDP-alpha-D-glucose + coniferyl alcohol => H+ + coniferin + UDP
- Rhea 23944: (E)-coniferol + UDP-alpha-D-glucose = 4-O-(beta-D-glucosyl)-(E)-coniferol + UDP + H(+)
- SABIO-RK 2500: UDPglucose + Coniferyl alcohol = UDP + Coniferin
- ModelSEED rxn01888 (UDPglucose:coniferyl-alcohol 4'-beta-D-glucosyltransferase; R02594; UDP-glucose coniferyl alcohol glucosyltransferase; UDP-glucose:coniferyl-alcohol 4'-beta-D-glucosyltransferase; coniferyl-alcohol glucosyltransferase; uridine diphosphoglucose-coniferyl alcohol glucosyltransferase): UDP-glucose + Coniferol = UDP + Coniferin
- ModelSEED rxn17497 (uridine diphosphoglucose-coniferyl alcohol glucosyltransferase; 2.4.1.111-RXN.c; UDP-glucose coniferyl alcohol glucosyltransferase; UDP-glucose:coniferyl-alcohol 4'-beta-D-glucosyltransferase; coniferyl-alcohol glucosyltransferase): Coniferol + UDP-GLUCOSE = UDP + Coniferin
